Heat shock protein HSP 90-alpha (gene HSP90AA1, UniProt P07901, HMDBP13744); also called Heat shock 86 kDa, Tumor-specific transplantation 86 kDa antigen, HSP 86, HSP86, TSTA

Organism: Mus musculus
EC: 3.6.4.10
Specific function: Molecular chaperone that promotes the maturation, structural maintenance and proper regulation of specific target proteins involved for instance in cell cycle control and signal transduction. Undergoes a functional cycle that is linked to its ATPase activity which is essential for its chaperone activity. This cycle probably induces conformational changes in the client proteins, thereby causing their activation. Interacts dynamically with various co-chaperones that modulate its substrate recognition, ATPase cycle and chaperone function. Engages with a range of client protein classes via its interaction with various co-chaperone proteins or complexes, that act as adapters, simultaneously able to interact with the specific client and the central chaperone itself. Recruitment of ATP and co-chaperone followed by client protein forms a functional chaperone. After the completion of the chaperoning process, properly folded client protein and co-chaperone leave HSP90 in an ADP-bound partially open conformation and finally, ADP is released from HSP90 which acquires an open conformation for the next cycle. Plays a critical role in mitochondrial import, delivers preproteins to the mitochondrial import receptor TOMM70. Apart from its chaperone activity, it also plays a role in the regulation of the transcription machinery. HSP90 and its co-chaperones modulate transcription at least at three different levels. In the first place, they alter the steady-state levels of certain transcription factors in response to various physiological cues. Second, they modulate the activity of certain epigenetic modifiers, such as histone deacetylases or DNA methyl transferases, and thereby respond to the change in the environment. Third, they participate in the eviction of histones from the promoter region of certain genes and thereby turn on gene expression. Binds bacterial lipopolysaccharide (LPS) and mediates LPS-induced inflammatory response, including TNF secretion by monocytes. Antagonizes STUB1-mediated inhibition of TGF-beta signaling via inhibition of STUB1-mediated SMAD3 ubiquitination and degradation. Mediates the association of TOMM70 with IRF3 or TBK1 in mitochodria outer membrane which promotes host antiviral response.
Domains: HATPase_c (PF02518), HSP90 (PF00183)

Associated metabolites:
Lipopolysaccharide; TGF-beta

Pathways:
Antigen processing and presentation (map04612); Chemical carcinogenesis - receptor activation (map05207); Estrogen signaling pathway (map04915); Fluid shear stress and atherosclerosis (map05418); IL-17 signaling pathway (map04657); Lipid and atherosclerosis (map05417); Necroptosis (map04217); NOD-like receptor signaling pathway (map04621); PI3K-Akt signaling pathway (map04151); Progesterone-mediated oocyte maturation (map04914); Prostate cancer (map05215); Protein processing in endoplasmic reticulum (map04141); Salmonella infection (map05132); Th17 cell differentiation (map04659)

Gene Ontology:
Biological process: protein stabilization; protein folding; neuron migration; protein refolding; positive regulation of interferon-beta production; cellular response to heat; positive regulation of cell size; positive regulation of protein phosphorylation; activation of innate immune response; nitric oxide biosynthetic process; response to heat; positive regulation of protein import into nucleus; positive regulation of peptidyl-serine phosphorylation; response to unfolded protein; axon extension; central nervous system neuron axonogenesis; telomere maintenance via telomerase; positive regulation of lamellipodium assembly; positive regulation of cytotoxic T cell differentiation; telomerase holoenzyme complex assembly; regulation of protein ubiquitination; regulation of cellular protein localization; protein insertion into mitochondrial outer membrane; positive regulation of defense response to virus by host; positive regulation of telomerase activity; response to antibiotic; positive regulation of tau-protein kinase activity; response to cold; positive regulation of protein polymerization; positive regulation of protein kinase B signaling cascade; positive regulation of cellular protein catabolic process; regulation of apoptotic process; establishment of cell polarity; chaperone-mediated protein complex assembly; cellular response to virus; positive regulation of nitric oxide biosynthetic process
Cellular component: collagen-containing extracellular matrix; axonal growth cone; sperm plasma membrane; dendritic growth cone; protein-containing complex; sperm mitochondrial sheath; sperm flagellum; neuron projection; cytoplasm; mitochondrion; plasma membrane; nucleus; cell surface; perinuclear region of cytoplasm; neuronal cell body; apical plasma membrane; cytosol; basolateral plasma membrane; melanosome; myelin sheath; brush border membrane
Molecular function: tau protein binding; unfolded protein binding; UTP binding; ion channel binding; ubiquitin protein ligase binding; ATP binding; protein homodimerization activity; identical protein binding; protein phosphatase binding; protein tyrosine kinase binding; dATP binding; GTP binding; mRNA binding; TPR domain binding; protein folding chaperone; sulfonylurea receptor binding; scaffold protein binding; Rho GDP-dissociation inhibitor binding; histone deacetylase binding; CTP binding; disordered domain specific binding; GTPase binding; DNA polymerase binding; nitric-oxide synthase regulator activity; ATPase activity

References:
PMID 15489334, PMID 2507541, PMID 2469626, PMID 21183079, PMID 17242355, PMID 19144319, PMID 23806337, PMID 16139798, PMID 18034455, PMID 18630941, PMID 17208939, PMID 2925609, PMID 1916807, PMID 3458168, PMID 8289821, PMID 2806771, PMID 10409742, PMID 9195923, PMID 11278753, PMID 17947660, PMID 22431752, PMID 27686098, PMID 29127155, PMID 27496612